polyprenyldihydroxybenzoate methyltransferase / 3-demethylubiquinol 3-O-methyltransferase
KEGG ortholog K00591
Symbol: COQ3
EC: 2.1.1.114, 2.1.1.64

Reactions catalysed:
S-Adenosyl-L-methionine + 3-Hexaprenyl-4,5-dihydroxybenzoate <=> S-Adenosyl-L-homocysteine + 3-Hexaprenyl-4-hydroxy-5-methoxybenzoate + H+ (R04711)
3,4-Dihydroxy-5-polyprenylbenzoate + S-Adenosyl-L-methionine <=> 3-Methoxy-4-hydroxy-5-polyprenylbenzoate + S-Adenosyl-L-homocysteine (R08771)
2-Polyprenyl-3-methyl-5-hydroxy-6-methoxy-1,4-benzoquinone + S-Adenosyl-L-methionine <=> Ubiquinone + S-Adenosyl-L-homocysteine (R08781)
2-Hexaprenyl-3-methyl-5-hydroxy-6-methoxy-1,4-benzoquinone + S-Adenosyl-L-methionine <=> Ubiquinone-6 + S-Adenosyl-L-homocysteine (R02175)
S-Adenosyl-L-methionine + 3-Demethylubiquinone-9 <=> S-Adenosyl-L-homocysteine + Ubiquinone-9 (R07235)

Pathways:
Ubiquinone and other terpenoid-quinone biosynthesis (map00130)
Metabolic pathways (map01100)
Biosynthesis of secondary metabolites (map01110)
Biosynthesis of cofactors (map01240)

Modules:
Ubiquinone biosynthesis, eukaryotes, 4-hydroxybenzoate + polyprenyl-PP => ubiquinone (M00128)

Functional classification:
Enzymes > 2. Transferases > 2.1  Transferring one-carbon groups > 2.1.1  Methyltransferases > 2.1.1.64  3-demethylubiquinol 3-O-methyltransferase
Enzymes > 2. Transferases > 2.1  Transferring one-carbon groups > 2.1.1  Methyltransferases > 2.1.1.114  polyprenyldihydroxybenzoate methyltransferase

Genes in model organisms:
Homo sapiens (human): COQ3
Mus musculus (house mouse): Coq3
Drosophila melanogaster (fruit fly): Coq3
Caenorhabditis elegans (nematode): coq-3
Saccharomyces cerevisiae (budding yeast): COQ3
Arabidopsis thaliana (thale cress): COQ3
Rattus norvegicus (rat): Coq3
Danio rerio (zebrafish): coq3
Schizosaccharomyces pombe (fission yeast): coq3
Oryza sativa japonica (Japanese rice): 4340157

Cross-references:
COG: COG2227
GO: 0010420 0061542

References:
Poon WW et al. Yeast and rat Coq3 and Escherichia coli UbiG polypeptides catalyze both O-methyltransferase steps in coenzyme Q biosynthesis. J Biol Chem 274:21665-72 (1999) doi:10.1074/jbc.274.31.21665
